# Pro-FMRFamide-related neuropeptide FF (gene NPFF, UniProt O15130, HMDBP13488); also called FMRFamide-related peptides

Organism: Homo sapiens
Specific function: Morphine modulating peptides. Have wide-ranging physiologic effects, including the modulation of morphine-induced analgesia, elevation of arterial blood pressure, and increased somatostatin secretion from the pancreas. Neuropeptide FF potentiates and sensitizes ASIC1 and ASIC3 channels.
Domains: NPFF (PF15085)

## Pathways
Neuroactive ligand-receptor interaction (map04080)

## Associated metabolites
Neuropeptide FF

## Gene Ontology
Biological process: maternal process involved in female pregnancy; elevation of cytosolic calcium ion concentration; G-protein coupled receptor signaling pathway; negative regulation of insulin secretion; regulation of sensory perception of pain; regulation of excitatory postsynaptic membrane potential; neuropeptide signaling pathway; acute inflammatory response to antigenic stimulus; spinal cord development; negative regulation of appetite; negative regulation of heart rate; regulation of membrane depolarization; somatostatin secretion; vasopressin secretion; response to morphine; synaptic transmission; response to drug; positive regulation of blood pressure
Cellular component: axon terminus; extracellular space; dendrite; perikaryon; vesicle; extracellular region; postsynapse
Molecular function: receptor binding; neuropeptide hormone activity; G protein-coupled receptor binding

## References
PMID 15489334, PMID 16541075, PMID 11587714, PMID 9224703